Relations of Homo sapiens MLKL in PhosphoSitePlus, through Pathway Commons

MLKL controls phosphorylation of CNR2 [PMID 10400664, 23749302, 36448459].
MLKL has its phosphorylation controlled by AXL [PMID 31230815]; MERTK [PMID 31230815]; RIPK3 [PMID 22265413, 24703947, 25801023, 26184911, 28758999, 30029665 and 6 more]; TYRO3 [PMID 31230815].